FBXO46 (F-box protein 46)
Signalling relations curated in SPIKE. Organism: Homo sapiens.

Interacts with: SKP1 [PMID 19159283]